Lipopolysaccharide biosynthesis in Aeromonas hydrophila subsp. hydrophila (strain ATCC 7966 / DSM 30187 / BCRC 13018 / CCUG 14551 / JCM 1027 / KCTC 2358 / NCIMB 9240 / NCTC 8049)

Class: Bacterial outer membrane biogenesis

Member: Bifunctional polymyxin resistance protein ArnA, gene arnA (AHA_0990), UniProt A0KGY6, EC 2.1.2.13, 1.1.1.305
  UDP-alpha-D-glucuronate + NAD(+) = UDP-beta-L-threo-pentopyranos-4-ulose + CO2 + NADH [RHEA:24702]
  UDP-4-amino-4-deoxy-beta-L-arabinose + (6R)-10-formyltetrahydrofolate = UDP-4-deoxy-4-formamido-beta-L-arabinose + (6S)-5,6,7,8-tetrahydrofolate + H(+) [RHEA:24706]
  Evidence for the pathway: by sequence model
Member: UDP-4-amino-4-deoxy-L-arabinose--oxoglutarate aminotransferase, gene arnB (AHA_0992), UniProt A0KGY8, EC 2.6.1.87
  UDP-4-amino-4-deoxy-beta-L-arabinose + 2-oxoglutarate = UDP-beta-L-threo-pentopyranos-4-ulose + L-glutamate [RHEA:24710]
  Cofactors: pyridoxal 5'-phosphate
  Evidence for the pathway: by sequence model
Member: Undecaprenyl-phosphate 4-deoxy-4-formamido-L-arabinose transferase, gene arnC (AHA_0991), UniProt A0KGY7, EC 2.4.2.53
  UDP-4-deoxy-4-formamido-beta-L-arabinose + di-trans,octa-cis-undecaprenyl phosphate = 4-deoxy-4-formamido-alpha-L-arabinopyranosyl di-trans,octa-cis-undecaprenyl phosphate + UDP [RHEA:27722]
  Location: Cell inner membrane; Multi-pass membrane protein
  Evidence for the pathway: by sequence model
Member: Probable 4-deoxy-4-formamido-L-arabinose-phosphoundecaprenol deformylase ArnD, gene arnD (AHA_0989), UniProt A0KGY5, EC 3.5.1.n3
  4-deoxy-4-formamido-alpha-L-arabinopyranosyl di-trans,octa-cis-undecaprenyl phosphate + H2O = 4-amino-4-deoxy-alpha-L-arabinopyranosyl di-trans,octa-cis-undecaprenyl phosphate + formate [RHEA:27734]
  Evidence for the pathway: by sequence model
Member: Probable 4-amino-4-deoxy-L-arabinose-phosphoundecaprenol flippase subunit ArnE, gene arnE (AHA_0987), UniProt A0KGY3
  Location: Cell inner membrane; Multi-pass membrane protein
  Function: Translocates 4-amino-4-deoxy-L-arabinose-phosphoundecaprenol (alpha-L-Ara4N-phosphoundecaprenol) from the cytoplasmic to the periplasmic side of the inner membrane.
  Evidence for the pathway: by sequence model
Member: Probable 4-amino-4-deoxy-L-arabinose-phosphoundecaprenol flippase subunit ArnF, gene arnF (AHA_0986), UniProt A0KGY2
  Location: Cell inner membrane; Multi-pass membrane protein
  Function: Translocates 4-amino-4-deoxy-L-arabinose-phosphoundecaprenol (alpha-L-Ara4N-phosphoundecaprenol) from the cytoplasmic to the periplasmic side of the inner membrane.
  Evidence for the pathway: by sequence model
Member: 3-deoxy-manno-octulosonate cytidylyltransferase, gene kdsB (AHA_2775), UniProt A0KLX9, EC 2.7.7.38
  3-deoxy-alpha-D-manno-oct-2-ulosonate + CTP = CMP-3-deoxy-beta-D-manno-octulosonate + diphosphate [RHEA:23448]
  Location: Cytoplasm
  Function: Activates KDO (a required 8-carbon sugar) for incorporation into bacterial lipopolysaccharide in Gram-negative bacteria.
  Evidence for the pathway: by sequence model
